usnic acid
Mesocricetus auratus, Comparative Toxicogenomics Database, MeSH C073339

Interactions in context:
- usnic acid inhibits the reaction [9,10-Dimethyl-1,2-benzanthracene results in decreased activity of CAT protein] (PMID 37840363)
- usnic acid inhibits the reaction [9,10-Dimethyl-1,2-benzanthracene results in increased expression of CCND1 protein] (PMID 37840363)
- usnic acid affects the reaction [9,10-Dimethyl-1,2-benzanthracene affects the activity of GSR protein] (PMID 37840363)
- usnic acid inhibits the reaction [9,10-Dimethyl-1,2-benzanthracene results in increased expression of NOS2 protein] (PMID 37840363)
- usnic acid inhibits the reaction [9,10-Dimethyl-1,2-benzanthracene results in decreased expression of NQO1 protein] (PMID 37840363)
- usnic acid inhibits the reaction [9,10-Dimethyl-1,2-benzanthracene results in increased expression of PCNA protein] (PMID 37840363)
- usnic acid inhibits the reaction [9,10-Dimethyl-1,2-benzanthracene results in increased expression of PTGS2 protein] (PMID 37840363)

Effects on cell and tissue processes:
- usnic acid inhibits the reaction [9,10-Dimethyl-1,2-benzanthracene affects cytochrome metabolic process], in Liver (PMID 37840363)
- usnic acid inhibits the reaction [9,10-Dimethyl-1,2-benzanthracene affects cytochrome metabolic process], in Cheek (PMID 37840363)
- usnic acid inhibits the reaction [[9,10-Dimethyl-1,2-benzanthracene affects glutathione metabolic process] which results in decreased abundance of Glutathione], in Plasma (PMID 37840363)
- usnic acid inhibits the reaction [[9,10-Dimethyl-1,2-benzanthracene affects glutathione metabolic process] which results in decreased abundance of Glutathione], in Liver (PMID 37840363)
- usnic acid inhibits the reaction [[9,10-Dimethyl-1,2-benzanthracene affects glutathione metabolic process] which results in increased abundance of Glutathione], in Cheek (PMID 37840363)
- usnic acid inhibits the reaction [9,10-Dimethyl-1,2-benzanthracene results in decreased glutathione peroxidase activity], in Plasma (PMID 37840363)
- usnic acid inhibits the reaction [9,10-Dimethyl-1,2-benzanthracene results in increased glutathione peroxidase activity], in Cheek (PMID 37840363)
- usnic acid inhibits the reaction [9,10-Dimethyl-1,2-benzanthracene affects L-ascorbic acid metabolic process], in Plasma (PMID 37840363)
- usnic acid inhibits the reaction [[9,10-Dimethyl-1,2-benzanthracene results in decreased lipid oxidation] which results in decreased abundance of Thiobarbituric Acid Reactive Substances], in Cheek (PMID 37840363)
- usnic acid inhibits the reaction [[9,10-Dimethyl-1,2-benzanthracene results in increased lipid oxidation] which results in increased abundance of Thiobarbituric Acid Reactive Substances], in Plasma (PMID 37840363)
- usnic acid inhibits the reaction [9,10-Dimethyl-1,2-benzanthracene results in decreased superoxide dismutase activity], in Plasma (PMID 37840363)
- usnic acid inhibits the reaction [9,10-Dimethyl-1,2-benzanthracene results in decreased superoxide dismutase activity], in Cheek (PMID 37840363)
- usnic acid inhibits the reaction [[9,10-Dimethyl-1,2-benzanthracene affects vitamin E metabolic process] which results in decreased abundance of Vitamin E], in Plasma (PMID 37840363)
- usnic acid inhibits the reaction [[9,10-Dimethyl-1,2-benzanthracene affects vitamin E metabolic process] which results in increased abundance of Vitamin E], in Cheek (PMID 37840363)
